MNXR106850: S-adenosyl-L-methionine:L-histidine Nalpha-methyltransferase

Reaction: 3 S-adenosyl-L-homocysteine (MNXM1102167) + 3 H(+) (MNXM1) + hercynine (MNXM2541) = L-histidine (MNXM1107769) + 3 S-adenosyl-L-methionine (MNXM1363767)
Mass and charge balanced.
Compounds:
- S-adenosyl-L-homocysteine (MNXM1102167; chebi:57856), C14H20N6O5S, charge 0, SMILES NC1=NC=NC2=C1N=CN2[C@@H]1O[C@H](CSCC[C@H]([NH3+])C(=O)[O-])[C@@H](O)[C@H]1O
- H(+) (MNXM1; mnx:PROTON), H, charge 1, SMILES [H+]
- hercynine (MNXM2541; chebi:15781), C9H15N3O2, charge 0, SMILES C[N+](C)(C)[C@@H](CC1=CNC=N1)C(=O)[O-]
- L-histidine (MNXM1107769; chebi:57595), C6H9N3O2, charge 0, SMILES [NH3+][C@@H](CC1=CNC=N1)C(=O)[O-]
- S-adenosyl-L-methionine (MNXM1363767; chebi:59789), C15H23N6O5S, charge 1, SMILES C[S+](CC[C@H]([NH3+])C(=O)[O-])C[C@H]1O[C@@H](N2C=NC3=C2N=CN=C3N)[C@H](O)[C@@H]1O
EC numbers: 2.1.1.44 (L-histidine N(alpha)-methyltransferase)

The same reaction in each source database:
- KEGG R01169 (S-adenosyl-L-methionine:L-histidine Nalpha-methyltransferase): L-Histidine + 3 S-Adenosyl-L-methionine + H+ <=> Hercynine + 3 S-Adenosyl-L-homocysteine
- MetaCyc RXN-14431: 3 S-adenosyl-L-methionine + L-histidine => hercynine + 3 S-adenosyl-L-homocysteine + 3 H+
- Rhea 38471: L-histidine + 3 S-adenosyl-L-methionine = hercynine + 3 S-adenosyl-L-homocysteine + 3 H(+)
- ModelSEED rxn14097 (S-adenosyl-L-methionine:L-histidine Nalpha-methyltransferase; R01169): 3 S-Adenosyl-L-methionine + L-Histidine = 3 S-Adenosyl-homocysteine + 3 H+ + Hercynine
